emodin-8-O-beta-D-glucoside
Homo sapiens, Comparative Toxicogenomics Database, MeSH C526172

Emodin-8-O-beta-D-glucoside results in decreased expression of mRNA:
- CDK1, CDK2 (PMID 35134436)

Emodin-8-O-beta-D-glucoside results in decreased expression of protein:
- CDK1, CDK2 (PMID 35134436)

Emodin-8-O-beta-D-glucoside results in increased expression of protein:
- CDKN1A (PMID 35134436)

Emodin-8-O-beta-D-glucoside results in decreased phosphorylation of protein:
- RB1 (PMID 35134436)

Effects on cell and tissue processes:
- emodin-8-O-beta-D-glucoside results in decreased cell population proliferation, in HCT116 Cells (PMID 35134436)
- emodin-8-O-beta-D-glucoside results in decreased cell population proliferation, in Neurons, Cell Line, Tumor (PMID 35134436)
- [emodin-8-O-beta-D-glucoside results in decreased cell population proliferation] which results in decreased expression of MKI67 protein, in HCT116 Cells (PMID 35134436)
- emodin-8-O-beta-D-glucoside results in decreased cellular metabolic process, in HCT116 Cells (PMID 35134436)
- emodin-8-O-beta-D-glucoside results in decreased cellular metabolic process, in HT29 Cells (PMID 35134436)
- emodin-8-O-beta-D-glucoside results in decreased cellular metabolic process, in Colon, Cell Line, Tumor (PMID 35134436)
- emodin-8-O-beta-D-glucoside results in decreased cellular metabolic process, in Neurons, Cell Line, Tumor (PMID 35134436)
- emodin-8-O-beta-D-glucoside affects mitotic cell cycle process, in HCT116 Cells (PMID 35134436)
- emodin-8-O-beta-D-glucoside affects mitotic cell cycle process, in Neurons, Cell Line, Tumor (PMID 35134436)
- [emodin-8-O-beta-D-glucoside affects mitotic cell cycle process] which results in decreased mitotic G2 phase, in HCT116 Cells (PMID 35134436)
- [emodin-8-O-beta-D-glucoside affects mitotic cell cycle process] which results in decreased mitotic G2 phase, in Neurons, Cell Line, Tumor (PMID 35134436)
- [emodin-8-O-beta-D-glucoside affects mitotic cell cycle process] which results in decreased mitotic S phase, in HCT116 Cells (PMID 35134436)
- [emodin-8-O-beta-D-glucoside affects mitotic cell cycle process] which results in decreased mitotic S phase, in Neurons, Cell Line, Tumor (PMID 35134436)
- [emodin-8-O-beta-D-glucoside affects mitotic cell cycle process] which results in increased mitotic G1 phase, in HCT116 Cells (PMID 35134436)
- [emodin-8-O-beta-D-glucoside affects mitotic cell cycle process] which results in increased mitotic G1 phase, in Neurons, Cell Line, Tumor (PMID 35134436)
